Organism: Pseudomonas putida (strain ATCC 47054 / DSM 6125 / CFBP 8728 / NCIMB 11950 / KT2440)

Member: Phosphatidylglycerol--prolipoprotein diacylglyceryl transferase, gene lgt (PP_5142), UniProt Q88CN8, EC 2.5.1.145
  L-cysteinyl-[prolipoprotein] + a 1,2-diacyl-sn-glycero-3-phospho-(1'-sn-glycerol) = an S-1,2-diacyl-sn-glyceryl-L-cysteinyl-[prolipoprotein] + sn-glycerol 1-phosphate + H(+) [RHEA:56712]
  Location: Cell inner membrane; Multi-pass membrane protein
  Function: Catalyzes the transfer of the diacylglyceryl group from phosphatidylglycerol to the sulfhydryl group of the N-terminal cysteine of a prolipoprotein, the first step in the formation of mature lipoproteins.
  Evidence for the pathway: by sequence model

Pathway: lipoprotein biosynthesis (diacylglyceryl transfer) (protein modification) in Pseudomonas putida (strain ATCC 47054 / DSM 6125 / CFBP 8728 / NCIMB 11950 / KT2440).
